DDE (cpd02801) in ModelSEED biochemistry

formula C14H8Cl4, charge 0, mass 316.0; SMILES ClC(Cl)=C(c1ccc(Cl)cc1)c1ccc(Cl)cc1; InChIKey UCNVFOCBFJOQAL-UHFFFAOYSA-N

Synonyms: 1,1-Dichloro-2,2-bis(4'-chlorophenyl)ethylene; 1,1-Dichloro-2,2-bis(4-chlorophenyl)ethylene; 1,1-dichloro-2,2-bis(4'-chlorophenyl)ethylene; 1,1-dichloro-2,2-bis(4-chlorophenyl)ethylene; 1-chloro-4-[2,2-dichloro-1-(4-chlorophenyl)ethenyl]benzene; 4,4'-DDE; p,p'-(Dichlorodiphenyl)-2,2-dichloroethylene; p,p'-DDE

KEGG C04596; MetaCyc DICHLOROBIS-CPD; ChEBI 16598

Formed in:
- DDT <=> H+ + Cl- + DDE (rxn03116, EC 4.5.1.1)
Consumed in:
- H+ + DDE <=> Cl- + DDMU (rxn03580)
- O2 + DDE => 1,1-Dichloro-2-(dihydroxy-4'-chlorophenyl)-2-(4'- chlorophenyl)ethylene (rxn03772)